A KEGG ortholog group

Pathways:
* Proteoglycans in cancer (map05205)

The ortholog described above: NUDT16-like protein 1
KEGG ortholog K16867
Symbol: NUDT16L1, SDOS

Genes in model organisms:
* Homo sapiens (human): NUDT16L1
* Mus musculus (house mouse): Nudt16l1
* Rattus norvegicus (rat): Nudt16l1

References:
* Baciu PC et al. Syndesmos, a protein that interacts with the cytoplasmic domain of syndecan-4, mediates cell spreading and actin cytoskeletal organization. J Cell Sci 113 Pt 2:315-24 (2000) PMID:10633082
